MNXR150056: pseudobaptigenin,[reduced NADPH---hemoprotein reductase]:oxygen oxidoreductase (2'-hydroxylating)

Reaction: pseudobaptigenin (MNXM3346) + [Reduced NADPH---hemoprotein reductase] (MNXM728239) + O2 (MNXM735438) = 2',7-dihydroxy-4',5'-methylenedioxyisoflavone (MNXM6059) + [Oxidized NADPH---hemoprotein reductase] (MNXM729103) + H2O (WATER)
Not balanced or not checked.
EC numbers: 1.14.14.90 (isoflavone 2'-hydroxylase)

The same reaction in each source database:
- KEGG R07746 (pseudobaptigenin,[reduced NADPH---hemoprotein reductase]:oxygen oxidoreductase (2'-hydroxylating)): Pseudobaptigenin + [Reduced NADPH---hemoprotein reductase] + Oxygen <=> 2',7-Dihydroxy-4',5'-methylenedioxyisoflavone + [Oxidized NADPH---hemoprotein reductase] + H2O
